Type: synthetic organic

Targets:
1. TAS2R14 [TAS2R14] (agonist; human; PMID 36847646)
2. TAS2R14 [TAS2R14] (allosteric modulator, positive; pEC50 7.1; human; PMID 36847646)

Ligand: compound 28.1 [PMID: 36847646]